MNXR171110: alcohol dehydrogenase (NADP(+))

Reaction: 3-methyl-2-butenal (MNXM1359) + H(+) (MNXM1) + NADPH (MNXM738702) = NADP(+) (MNXM5) + prenol (MNXM737751)
Mass and charge balanced.
Compounds:
- 3-methyl-2-butenal (MNXM1359; chebi:15825), C5H8O, charge 0, SMILES CC(C)=CC=O
- H(+) (MNXM1; mnx:PROTON), H, charge 1, SMILES [H+]
- NADPH (MNXM738702; chebi:57783), C21H26N7O17P3, charge -4, SMILES NC(=O)C1=CN([C@@H]2O[C@H](COP(=O)([O-])OP(=O)([O-])OC[C@H]3O[C@@H](N4C=NC5=C4N=CN=C5N)[C@H](OP(=O)([O-])[O-])[C@@H]3O)[C@@H](O)[C@H]2O)C=CC1
- NADP(+) (MNXM5; chebi:58349), C21H25N7O17P3, charge -3, SMILES NC(=O)C1=CC=C[N+]([C@@H]2O[C@H](COP(=O)([O-])OP(=O)([O-])OC[C@H]3O[C@@H](N4C=NC5=C4N=CN=C5N)[C@H](OP(=O)([O-])[O-])[C@@H]3O)[C@@H](O)[C@H]2O)=C1
- prenol (MNXM737751; chebi:16019), C5H10O, charge 0, SMILES CC(C)=CCO
EC numbers: 1.1.1.2 (alcohol dehydrogenase (NADP(+)))

The same reaction in each source database:
- MetaCyc RXN-23340: prenol + NADP+ <=> 3-methylbut-2-enal + NADPH + H+
- Rhea 58420: prenol + NADP(+) = 3-methyl-2-butenal + NADPH + H(+)
